Organism: Homo sapiens
Source: CPAD, pathway

Members (2):
RPS6KB2, WWOX

Category: Hedgehog-GLI1 signaling pathway